ANKLE2 (Homo sapiens): relations recorded in Comparative Toxicogenomics Database
Gene-to-gene relations here were derived automatically, often by joining two papers through a shared chemical. They need not mean that one gene acts on the other.

ANKLE2 has its expression controlled by TGFB1 [PMID 30165855].
ANKLE2 is affected by 17beta-estradiol [PMID 30165855]; Arsenic [PMID 25304211]; FR900359 [PMID 37730182]; N(alpha)-methyl-L-tryptophan [PMID 31054353]; S-(1,2-dichlorovinyl)-L-cysteine [PMID 35811015]; aflatoxin B1 [PMID 19770486, 27153756, 30157460]; all-trans-retinoic acid [PMID 33167477]; benzo[a]pyrene [PMID 22228805, 22316170, 27901495]; benzo[e]pyrene [PMID 30157460]; caffeine [PMID 35688186]; cisplatin [PMID 27392435]; cobalt dichloride [PMID 19376846]; cyclosporin A [PMID 20106945]; fulvestrant [PMID 31601247]; ivermectin [PMID 32959892]; lipopolysaccharide [PMID 35811015]; methapyrilene [PMID 30157460]; nickel atom [PMID 24768652, 25583101]; paracetamol [PMID 29067470]; potassium dichromate [PMID 23718831]; ribonucleotide; valproic acid [PMID 29154799].